Relations of Homo sapiens SLC9A8 in HumanCyc, through Pathway Commons
These relations were computed from reaction records, so a cited paper may support only one of the underlying steps.

SLC9A8 catalyses a step that follows the step catalysed by ATP1A1 [PMID 8833915, 9159180, 10456317, 11279194, 15522866]; ATP1A2 [PMID 8833915, 9159180, 10456317, 11279194, 15522866]; ATP1A3 [PMID 8833915, 9159180, 10456317, 11279194, 15522866]; ATP1A4 [PMID 8833915, 9159180, 10456317, 11279194, 15522866]; ATP1B1 [PMID 8833915, 9159180, 10456317, 11279194, 15522866]; ATP1B2 [PMID 8833915, 9159180, 10456317, 11279194, 15522866]; ATP1B3 [PMID 8833915, 9159180, 10456317, 11279194, 15522866]; FXYD2; NKAIN1; NKAIN2; NKAIN3; NKAIN4; SLC24A2 [PMID 9478004, 9856482, 10484410, 10662833, 11279194, 11294880 and 5 more]; SLC24A3 [PMID 9478004, 9856482, 10484410, 10662833, 11279194, 11294880 and 5 more]; SLC24A4 [PMID 9478004, 9856482, 10662833, 11279194, 11294880, 12379639 and 3 more]; SLC24A5; SLC8A1 [PMID 1374913, 8021246, 11279194, 12406570, 15522866, 20298697 and 1 more]; SLC8A2 [PMID 1374913, 2484986, 8021246, 11279194, 12406570, 15522866 and 2 more].
SLC9A8 catalyses a step that precedes the step catalysed by ATP1A1 [PMID 8833915, 9159180, 10456317, 11279194, 15522866]; ATP1A2 [PMID 8833915, 9159180, 10456317, 11279194, 15522866]; ATP1A3 [PMID 8833915, 9159180, 10456317, 11279194, 15522866]; ATP1A4 [PMID 8833915, 9159180, 10456317, 11279194, 15522866]; ATP1B1 [PMID 8833915, 9159180, 10456317, 11279194, 15522866]; ATP1B2 [PMID 8833915, 9159180, 10456317, 11279194, 15522866]; ATP1B3 [PMID 8833915, 9159180, 10456317, 11279194, 15522866]; FXYD2; NKAIN1; NKAIN2; NKAIN3; NKAIN4; SLC24A2 [PMID 9478004, 10484410, 10662833, 11279194, 11294880, 12379639 and 2 more]; SLC24A3 [PMID 9478004, 10484410, 10662833, 11279194, 11294880, 12379639 and 2 more]; SLC24A4; SLC24A5; SLC8A1; SLC8A2 [PMID 2484986, 11279194, 12406570, 15522866].
SLC9A8 controls transport of the chemical sodium(1+) [PMID 11279194, 15522866].